ALK mutants bind TKIs

Organism: Homo sapiens
Source: Reactome R-HSA-9700645

Aberrant signaling by activated forms of ALK can be inhibited by tyrosine kinase inhibitors (TKIs). ALK, like other tyrosine kinase receptors, is activated through a series of phosphorylation and conformational changes that move the receptor from the inactive form to the fully activated form. Type II TKIs bind to the inactive form of the receptor at a site adjacent to the ATP-binding cleft, while type I TKIs bind to the active form (reviewed in Roskoski, 2013). Type I inhibitors crizotinib, brigatinib, alectinib, ceritinib and lorlatinib are all approved for treatment of ALK-dependent cancer. Development of resistance to TKIs is not uncommon, however, either through acquisition of secondary mutations or through activation of bypass pathways that remove the dependence on ALK signaling (reviewed in Lovly and Pao, 2012; Lin et al, 2017; Della Corte et al, 2018).
PMID: 22323827, 29455642, 28122866, 23201355

Part of: Signaling by ALK in cancer

Steps:

Step 1. ALK mutants bind type I TKIs
Equation: type I ALK-binding TKIs + type I TKI sensitive ALK mutants → type I ALK-binding TKIs:type I-sensitive ALK mutants
Compartment: cytosol
The following ALK mutants and fusion proteins are sensitive to these type I tyrosine kinase inhibitors:
crizotinib:
ALK F1174V: Ceccon et al, 2015
ALK L1198F: Chuang et al, 2019; Ceccon et al, 2015
BCL11A(1-219)InsDHPPA-ALK(1058-1620): Tian et al, 2017
BIRC6(1-958)-ALK(1058-1620): Shan et al, 2015
EIF2AK3(30-144)-ALK(1058-1620): Ali et al, 2016
EML4(1-223)-ALK(1059-1620): Ali et al, 2016
EML4(1-223)insKMSTREKNSQV-ALK(1059-1620): Ali et al, 2016
EML4(1-486)-ALK(1058-1620): Ali et al, 2016; Hrustanovic et al, 2015; Katayama et al, 2011
FN1(32-1201)-ALK(1022-1620): Ren et al, 2012
HIP1(1-1019)-ALK(1058-1620): Ou et al, 2014
HIP1(1-963)-ALK(1058-1620): Hong et al, 2014
HIP1(1-719)InsL-ALK(1059-1620): Fang et al, 2014
NPM1(1-117)-ALK(1058-1620): Prokoph et al, 2020
PPM1B (1-282)-ALK(1058-1620): Ali et al, 2016
PRKAR1A(1-183)-ALK(1058-1620): Ali et al, 2016
STRN(1-137)-ALK(1058-1620): Kelly et al, 2014
NVP-TAE684:
ALK F1174L: George et al, 2008; Heuckmann et al, 2011
ALK V1180L: Katayama et al, 2014
ALK L1196M: Heuckmann et al, 2011
ALK L1196Q: Ceccon et al, 2013
ALK G1269S: Heuckmann, 2011
ALK R1275Q: George, 2008
CLTC(2-1634)-ALK(1059-1620): Cerchietti et al, 2011
EML4(1-223)insKMSTREKNSQV -ALK(1059-1620): Heuckmann, 2011
FN1(32-1201)-ALK(1022-1620): Ren et al, 2012
NPM1(1-117)-ALK(1058-1620): Galkin et al, 2007
STRN(1-137)-ALK(1058-1620): Kelly et al, 2014
ceritinib:
ALK I1171T: Friboulet et al, 2014; Katayama et al, 2014
ALK F1174V: Ceccon et al, 2015
ALK V1180L: Katayama et al, 2014
ALK S1206Y: Friboulet et al, 2014;
ALK G1269A: Friboulet et al, 2014;
EML4(1-486)-ALK(1058-1620): Hrustanovic et al, 2015
brigatinib:
ALK F1174V: Ceccon et al, 2015
ALK V1180L: Katayama et al, 2014
ALK L1196Q: Ceccon et al, 2013
NPM1(1-117)-ALK(1058-1620): Ceccon et al, 2015
alectinib:
ALK F1174I: Ou et al, 2016
ALK F1174L: Ou et al, 2016
ALK F1174V: Ou et al, 2016; Ceccon et al, 2015 (moderate)
EML4(1-223)-ALK(1059-1620): Ou et al, 2014
EML4(1-223)insKMSTREKNSQV-ALK(1059-1620): Ou et al, 2014
EML4(1-486)-ALK(1058-1620): Davare et al, 2015
HIP1(1-1019)-ALK(1058-1620):Ou et al, 2014
ASP3026:
ALK V1180L: Katayama et al, 2014
Entrectinib:
ALK C1156Y: Ardini et al, 2016
ALK L1196M: Ardini et al, 2016
EML4(1-223)-ALK(1059-1620): Ardini et al, 2016
EML4(1-223)insKMSTREKNSQV-ALK(1059-1620): Ardini et al, 2016
EML4(1-486)-ALK(1058-1620): Ardini et al, 2016
NPM1(1-117)-ALK(1058-1620): Ardini et al, 2016
Where:
  type I ALK-binding TKIs = any of PF2341066, LDK378, AF802, TAE684, AP26113, lorlatinib, NMS-E628, ASP3026, AZD3463
  PF2341066 = crizotinib [Guide to Pharmacology:4903]
  LDK378 = ceritinib [Guide to Pharmacology:7397]
  AF802 = alectinib [Guide to Pharmacology:7739]
  TAE684 = NVP-TAE684 [Guide to Pharmacology:5714]
  AP26113 = brigatinib [Guide to Pharmacology:7741]
  lorlatinib = lorlatinib [Guide to Pharmacology:7476]
  NMS-E628 = entrectinib [Guide to Pharmacology:8290]
  ASP3026 = ASP-3026 [Guide to Pharmacology:7740]
  AZD3463 = AZD3463 [Guide to Pharmacology:7706]
  type I TKI sensitive ALK mutants = any of crizotinib-sensitive ALK mutants, NVP-TAE684-sensitive ALK mutants, ceritinib-sensitive ALK mutants, brigatinib-sensitive ALK mutants, alectinib sensitve ALK mutants, ASP-3026-sensitive ALK mutants
  crizotinib-sensitive ALK mutants = any of ALK F1174V dimer, ALK L1198F dimer, BCL11A(1-219)InsDHPPA-ALK(1058-1620) fusion dimer, BIRC6(1-958)-ALK(1058-1620) fusion dimer, EIF2AK3(30-144)-ALK(1058-1620) fusion dimer, EML4(1-223)-ALK(1059-1620) fusion dimer, EML4(1-223)insKMSTREKNSQV -ALK(1059-1620) fusion dimer, EML4(1-486)-ALK(1058-1620) fusion dimer, FN1(32-1201)-ALK(1022-1620) fusion dimer, HIP1(1-1019)-ALK(1058-1620) dimer, HIP1(1-963)-ALK(1058-1620) fusion dimer, HIP1(1-719)InsL-ALK(1059-1620) fusion dimer, PPM1B(2-282)-ALK(1058-1620) fusion dimer, PRKAR1A(1-183)-ALK(1058-1620) fusion dimer, STRN(1-137)-ALK(1058-1620) fusion dimer, NPM1(1-117)-ALK(1058-1620) fusion dimer
  ALK F1174V dimer = complex of 2 ALK F1174V
  ALK L1198F dimer = complex of 2 ALK L1198F
  BCL11A(1-219)InsDHPPA-ALK(1058-1620) fusion dimer = complex of 2 BCL11A(1-219)insDHPPA-ALK(1058-1620) fusion
  BCL11A(1-219)insDHPPA-ALK(1058-1620) fusion: with Insertion of residues 1058 to 1620 at 220 from UniProt:Q9UM73 ALK, Replacement of residues 219 to 219 by ADHPPA
  BIRC6(1-958)-ALK(1058-1620) fusion dimer = complex of 2 BIRC6(1-958)-ALK(1058-1620) fusion
  BIRC6(1-958)-ALK(1058-1620) fusion: with Insertion of residues 1058 to 1620 at 959 from UniProt:Q9UM73 ALK
  EIF2AK3(30-144)-ALK(1058-1620) fusion dimer = complex of 2 EIF2AK3(30-144)-ALK(1058-1620) fusion
  EIF2AK3(30-144)-ALK(1058-1620) fusion: with Insertion of residues 1058 to 1620 at 145 from UniProt:Q9UM73 ALK
  EML4(1-223)-ALK(1059-1620) fusion dimer = complex of 2 EML4(1-223)-ALK(1059-1620) fusion
  EML4(1-223)-ALK(1059-1620) fusion: with Insertion of residues 1059 to 1620 at 224 from UniProt:Q9UM73 ALK
  EML4(1-223)insKMSTREKNSQV -ALK(1059-1620) fusion dimer = complex of 2 EML4(1-223)insKMSTREKNSQV-ALK(1059-1620) fusion
  EML4(1-223)insKMSTREKNSQV-ALK(1059-1620) fusion: with Insertion of residues 1059 to 1620 at 224 from UniProt:Q9UM73 ALK, Replacement of residues 223 to 223 by EKMSTREKNSQV
  EML4(1-486)-ALK(1058-1620) fusion dimer = complex of 2 EML4(1-496)-ALK(1058-1620) fusion
  EML4(1-496)-ALK(1058-1620) fusion: with Insertion of residues 1058 to 1620 at 497 from UniProt:Q9UM73 ALK
  FN1(32-1201)-ALK(1022-1620) fusion dimer = complex of 2 FN1(32-1201)-ALK(1022-1620) fusion
  FN1(32-1201)-ALK(1022-1620) fusion: with Insertion of residues 1022 to 1620 at 1202 from UniProt:Q9UM73 ALK
  HIP1(1-1019)-ALK(1058-1620) dimer = complex of 2 HIP1(1-1019)-ALK(1058-1620)
  HIP1(1-1019)-ALK(1058-1620): with Insertion of residues 1058 to 1620 at 1020 from UniProt:Q9UM73 ALK
  HIP1(1-963)-ALK(1058-1620) fusion dimer = complex of 2 HIP1(1-963)-ALK(1058-1620) fusion
  HIP1(1-963)-ALK(1058-1620) fusion: with Insertion of residues 1058 to 1620 at 964 from UniProt:Q9UM73 ALK
  HIP1(1-719)InsL-ALK(1059-1620) fusion dimer = complex of 2 HIP1(1-719)insL-ALK(1059-1620) fusion
  HIP1(1-719)insL-ALK(1059-1620) fusion: with Insertion of residues 1059 to 1620 at 720 from UniProt:Q9UM73 ALK, Replacement of residues 719 to 719 by DL
  PPM1B(2-282)-ALK(1058-1620) fusion dimer = complex of 2 PPM1B(2-282)-ALK(1058-1620) fusion
  PPM1B(2-282)-ALK(1058-1620) fusion: with Insertion of residues 1058 to 1620 at 283 from UniProt:Q9UM73 ALK
  PRKAR1A(1-183)-ALK(1058-1620) fusion dimer = complex of 2 PRKAR1A(1-183)-ALK(1058-1620) fusion
  PRKAR1A(1-183)-ALK(1058-1620) fusion: with Insertion of residues 1058 to 1620 at 184 from UniProt:Q9UM73 ALK
  STRN(1-137)-ALK(1058-1620) fusion dimer = complex of 2 STRN(1-137)-ALK(1058-1620) fusion
  STRN(1-137)-ALK(1058-1620) fusion: with Insertion of residues 1058 to 1620 at 138 from UniProt:Q9UM73 ALK
  NPM1(1-117)-ALK(1058-1620) fusion dimer = complex of 2 NPM1(1-117)-ALK(1058-1620) fusion
  NPM1(1-117)-ALK(1058-1620) fusion: with Insertion of residues 1058 to 1620 at 118 from UniProt:Q9UM73 ALK
  NVP-TAE684-sensitive ALK mutants = any of ALK F1174L dimer, ALK V1180L dimer, ALK L1196M dimer, ALK L1196Q dimer, ALK G1269S dimer, ALK R1275Q dimer, CLTC(2-1634)-ALK(1059-1620) fusion dimer, EML4(1-223)insKMSTREKNSQV -ALK(1059-1620) fusion dimer, FN1(32-1201)-ALK(1022-1620) fusion dimer, NPM1(1-117)-ALK(1058-1620) fusion dimer, STRN(1-137)-ALK(1058-1620) fusion dimer
  ALK F1174L dimer = complex of 2 ALK F1174L
  ALK V1180L dimer = complex of 2 ALK V1180L
  ALK L1196M dimer = complex of 2 ALK L1196M
  ALK L1196Q dimer = complex of 2 ALK L1196Q
  ALK G1269S dimer = complex of 2 ALK G1269S
  ALK R1275Q dimer = complex of 2 ALK R1275Q
  CLTC(2-1634)-ALK(1059-1620) fusion dimer = complex of 2 CLTC(2-1634)insV-ALK(1059-1620) fusion
  CLTC(2-1634)insV-ALK(1059-1620) fusion: with Insertion of residues 1059 to 1620 at 1635 from UniProt:Q9UM73 ALK, Replacement of residues 1634 to 1634 by YV
  ceritinib-sensitive ALK mutants = any of ALK I1171T dimer, ALK F1174I dimer, ALK F1174V dimer, ALK V1180L dimer, ALK S1206Y dimer, ALK G1269A dimer, EML4(1-486)-ALK(1058-1620) fusion dimer
  ALK I1171T dimer = complex of 2 ALK I1171T
  ALK F1174I dimer = complex of 2 ALK F1174I
  ALK S1206Y dimer = complex of 2 ALK S1206Y
  ALK G1269A dimer = complex of 2 ALK G1269A
  brigatinib-sensitive ALK mutants = any of ALK F1174V dimer, ALK V1180L dimer, ALK L1196Q dimer
  alectinib sensitve ALK mutants = any of ALK F1174I dimer, ALK F1174L dimer, ALK F1174V dimer, EML4(1-223)-ALK(1059-1620) fusion dimer, EML4(1-223)insKMSTREKNSQV -ALK(1059-1620) fusion dimer, EML4(1-486)-ALK(1058-1620) fusion dimer, HIP1(1-1019)-ALK(1058-1620) dimer
  ASP-3026-sensitive ALK mutants = any of ALK V1180L dimer
  type I ALK-binding TKIs:type I-sensitive ALK mutants = complex of type I ALK-binding TKIs, type I TKI sensitive ALK mutants
PMID: 28404650, 21494621, 24518094, 26001147, 26301689, 24496003, 23239810, 25421750, 31388026, 21502504, 24613930, 27245569, 22570254, 26464158, 21948233, 17185414, 26939704, 25393796, 25228534, 18923525, 24675041
Leads on, in another pathway, to: Crizotinib-driven IL10RA gene expression in NPM1-ALK (in Nuclear events stimulated by ALK signaling in cancer)

Participating genes (12): ALK, BCL11A, BIRC6, CLTC, EIF2AK3, EML4, FN1, HIP1, NPM1, PPM1B, PRKAR1A, STRN